SMR multidrug efflux transporter (PA4990)

Organism: Pseudomonas aeruginosa PAO1
Location: Cytoplasmic Membrane
General function: transport, response to antibiotic

Gene Ontology
Component: membrane; integral component of membrane
Process: transport; response to antibiotic